(GlcN)1(Ino(acyl)-P)1(Man)3(EtN)1(P)1 (cpd21603) in ModelSEED biochemistry

KEGG G00149

Formed in:
- Dolichyl phosphate D-mannose + (GlcN)1(Ino(acyl)-P)1(Man)2(EtN)1(P)1 <=> Dolichyl phosphate + (GlcN)1(Ino(acyl)-P)1(Man)3(EtN)1(P)1 (rxn31482)
Consumed in:
- Dolichyl phosphate D-mannose + (GlcN)1(Ino(acyl)-P)1(Man)3(EtN)1(P)1 <=> Dolichyl phosphate + (GlcN)1(Ino(acyl)-P)1(Man)4(EtN)1(P)1 (rxn39789)
- Phosphatidylethanolamine + (GlcN)1(Ino(acyl)-P)1(Man)3(EtN)1(P)1 <=> 1,2-Diacyl-sn-glycerol + (GlcN)1(Ino(acyl)-P)1(Man)3(EtN)2(P)2 (rxn39885)